MNXR173386: 1,2-Diacyl-3-beta-D-galactosyl-sn-glycerol acylhydrolase

Reaction: 3-beta-D-galactosyl-sn-glycerol (MNXM1105770) + 2 Fatty acid (MNXM739622) = MGDG (MNXM741363) + 2 H2O (WATER)
Not balanced or not checked.
Compounds:
- 3-beta-D-galactosyl-sn-glycerol (MNXM1105770; chebi:15754), C9H18O8, charge 0, SMILES OC[C@@H](O)CO[C@@H]1O[C@H](CO)[C@H](O)[C@H](O)[C@H]1O
- Fatty acid (MNXM739622; seedM:cpd19000), CHO2*, charge 0, SMILES [*]C(=O)O[H]
- MGDG (MNXM741363; seedM:cpd12371), C11H16O10*2, charge 0, SMILES [*]C(=O)OC[C@H](CO[C@@H]1O[C@H](CO)[C@H](O)[C@H](O)[C@H]1O)OC([*])=O
- H2O (WATER; mnx:WATER), H2O, charge 0, SMILES [H]O[H]
EC numbers: 3.1.1.26 (galactolipase)

The same reaction in each source database:
- ModelSEED rxn15470 (1,2-Diacyl-3-beta-D-galactosyl-sn-glycerol acylhydrolase; R04471): 2 H+ + Galactosylglycerol + 2 Fatty acid = 2 H2O + MGDG
